iSDY_1059: Transport, Inner Membrane (part 2 of 2)
Organism: Shigella dysenteriae Sd197
267 reactions and 156 genes.

reaction | equation | compartment | EC | gene rule | PMID
L-Lyxose transport via proton symport (periplasm) | H+ [periplasm] + L-Lyxose [periplasm] => H+ [cytosol] + L-Lyxose [cytosol] | several | - | rhaT [SDY_3839] | -
D-Malate transport via proton symport (2 H) (periplasm) | 2 H+ [periplasm] + D-Malate [periplasm] => 2 H+ [cytosol] + D-Malate [cytosol] | several | - | dctA [SDY_4548] | -
Maltose transport via PEP:Pyr PTS (periplasm) | Maltose [periplasm] + Phosphoenolpyruvate [cytosol] => Maltose 6'-phosphate [cytosol] + Pyruvate [cytosol] | several | - | crr [SDY_2614] and malX [SDY_1842] and ptsH [SDY_2612] and ptsI [SDY_2613] | -
Mannose-6-phosphate transport via phosphate antiport (periplasm) | D-Mannose 6-phosphate [periplasm] + 2 Phosphate [cytosol] => D-Mannose 6-phosphate [cytosol] + 2 Phosphate [periplasm] | several | - | uhpT [SDY_4147] | -
Melibiose transport in via antiport (periplasm) | H+ [periplasm] + Melibiose [cytosol] => H+ [cytosol] + Melibiose [periplasm] | several | - | ydeA [SDY_1599] | -
Methanol reversible transport via diffusion (periplasm) | Methanol [periplasm] <=> Methanol [cytosol] | several | - | none (spontaneous) | -
D-methionine transport via ABC system (periplasm) | ATP [cytosol] + H2O [cytosol] + D-Methionine [periplasm] => ADP [cytosol] + H+ [cytosol] + D-Methionine [cytosol] + Phosphate [cytosol] | several | - | yaeE [SDY_0217] and abc [SDY_0218] and yaeC [SDY_0216] | -
L-methionine R-oxide transport via ABC system (periplasm) | ATP [cytosol] + H2O [cytosol] + L-methionine-R-sulfoxide [periplasm] => ADP [cytosol] + H+ [cytosol] + L-methionine-R-sulfoxide [cytosol] + Phosphate [cytosol] | several | - | - | -
L-methionine transport via ABC system (periplasm) | ATP [cytosol] + H2O [cytosol] + L-Methionine [periplasm] => ADP [cytosol] + H+ [cytosol] + L-Methionine [cytosol] + Phosphate [cytosol] | several | - | yaeE [SDY_0217] and abc [SDY_0218] and yaeC [SDY_0216] | -
Methanesulfonate transport via ABC system (periplasm) | ATP [cytosol] + H2O [cytosol] + Methanesulfonate [periplasm] => ADP [cytosol] + H+ [cytosol] + Methanesulfonate [cytosol] + Phosphate [cytosol] | several | - | ycbO [SDY_2320] and ycbE [SDY_2324] and ycbM [SDY_2323] | -
Nicotinic acid uptake (periplasm) | Nicotinate [periplasm] => Nicotinate [cytosol] | several | - | - | -
Manganese (Mn+2) transport in via proton symport (periplasm) | H+ [periplasm] + Manganese [periplasm] => H+ [cytosol] + Manganese [cytosol] | several | - | SDY_2588 | -
NMN permease (periplasm) | NMN [periplasm] => NMN [cytosol] | several | - | pnuC [SDY_0695] | -
NMN transport via NMN glycohydrolase (periplasm) | H2O [cytosol] + NMN [periplasm] => H+ [cytosol] + Nicotinamide [cytosol] + Alpha-D-Ribose 5-phosphate [cytosol] | several | 3.2.2.14 | - | -
Hypoxanthine transport (periplasm) | Hypoxanthine [periplasm] <=> Hypoxanthine [cytosol] | several | - | - | -
Orotate transport via proton symport (2 H) (periplasm) | 2 H+ [periplasm] + Orotate [periplasm] => 2 H+ [cytosol] + Orotate [cytosol] | several | - | dctA [SDY_4548] | -
Phosphatidate transport via ABC system (n-C12:0, periplasm) | ATP [cytosol] + H2O [cytosol] + 1,2-didodecanoyl-sn-glycerol 3-phosphate [cytosol] => ADP [cytosol] + H+ [cytosol] + 1,2-didodecanoyl-sn-glycerol 3-phosphate [periplasm] + Phosphate [cytosol] | several | - | msbA [SDY_2344] | -
Phosphatidate transport via ABC system (n-C14:0, periplasm) | ATP [cytosol] + H2O [cytosol] + 1,2-ditetradecanoyl-sn-glycerol 3-phosphate [cytosol] => ADP [cytosol] + H+ [cytosol] + 1,2-ditetradecanoyl-sn-glycerol 3-phosphate [periplasm] + Phosphate [cytosol] | several | - | msbA [SDY_2344] | -
Phosphatidate transport via ABC system (n-C14:1, periplasm) | ATP [cytosol] + H2O [cytosol] + 1,2-ditetradec-7-enoyl-sn-glycerol 3-phosphate [cytosol] => ADP [cytosol] + H+ [cytosol] + 1,2-ditetradec-7-enoyl-sn-glycerol 3-phosphate [periplasm] + Phosphate [cytosol] | several | - | msbA [SDY_2344] | -
Phosphatidate transport via ABC system (n-C16:0, periplasm) | ATP [cytosol] + H2O [cytosol] + 1,2-dihexadecanoyl-sn-glycerol 3-phosphate [cytosol] => ADP [cytosol] + H+ [cytosol] + 1,2-dihexadecanoyl-sn-glycerol 3-phosphate [periplasm] + Phosphate [cytosol] | several | - | msbA [SDY_2344] | -
Phosphatidate transport via ABC system (n-C16:1, periplasm) | ATP [cytosol] + H2O [cytosol] + 1,2-dihexadec-9-enoyl-sn-glycerol 3-phosphate [cytosol] => ADP [cytosol] + H+ [cytosol] + 1,2-dihexadec-9-enoyl-sn-glycerol 3-phosphate [periplasm] + Phosphate [cytosol] | several | - | msbA [SDY_2344] | -
Phosphatidate transport via ABC system (n-C18:0, periplasm) | ATP [cytosol] + H2O [cytosol] + 1,2-dioctadecanoyl-sn-glycerol 3-phosphate [cytosol] => ADP [cytosol] + H+ [cytosol] + 1,2-dioctadecanoyl-sn-glycerol 3-phosphate [periplasm] + Phosphate [cytosol] | several | - | msbA [SDY_2344] | -
Phosphatidate transport via ABC system (n-C18:1, periplasm) | ATP [cytosol] + H2O [cytosol] + 1,2-dioctadec-11-enoyl-sn-glycerol 3-phosphate [cytosol] => ADP [cytosol] + H+ [cytosol] + 1,2-dioctadec-11-enoyl-sn-glycerol 3-phosphate [periplasm] + Phosphate [cytosol] | several | - | msbA [SDY_2344] | -
Phenylacetaldehyde reversible transport via proton symport (periplasm) | H+ [periplasm] + Phenylacetaldehyde [periplasm] <=> H+ [cytosol] + Phenylacetaldehyde [cytosol] | several | - | - | -
Phosphatidylethanolamine transport via ABC system (n-C12:0, periplasm) | ATP [cytosol] + H2O [cytosol] + Phosphatidylethanolamine (didodecanoyl, n-C12:0) [cytosol] => ADP [cytosol] + H+ [cytosol] + Phosphatidylethanolamine (didodecanoyl, n-C12:0) [periplasm] + Phosphate [cytosol] | several | - | msbA [SDY_2344] | -
Phosphatidylethanolamine transport via ABC system (n-C14:0, periplasm) | ATP [cytosol] + H2O [cytosol] + Phosphatidylethanolamine (ditetradecanoyl, n-C14:0) [cytosol] => ADP [cytosol] + H+ [cytosol] + Phosphatidylethanolamine (ditetradecanoyl, n-C14:0) [periplasm] + Phosphate [cytosol] | several | - | msbA [SDY_2344] | -
Phosphatidylethanolamine transport via ABC system (n-C14:1, periplasm) | ATP [cytosol] + H2O [cytosol] + Phosphatidylethanolamine (ditetradec-7-enoyl, n-C14:1) [cytosol] => ADP [cytosol] + H+ [cytosol] + Phosphatidylethanolamine (ditetradec-7-enoyl, n-C14:1) [periplasm] + Phosphate [cytosol] | several | - | msbA [SDY_2344] | -
Phosphatidylethanolamine transport via ABC system (n-C16:0, periplasm) | ATP [cytosol] + H2O [cytosol] + Phosphatidylethanolamine (dihexadecanoyl, n-C16:0) [cytosol] => ADP [cytosol] + H+ [cytosol] + Phosphatidylethanolamine (dihexadecanoyl, n-C16:0) [periplasm] + Phosphate [cytosol] | several | - | msbA [SDY_2344] | -
Protoheme transport via ABC system (periplasm) | ATP [cytosol] + H2O [cytosol] + Protoheme [cytosol] => ADP [cytosol] + H+ [cytosol] + Protoheme [periplasm] + Phosphate [cytosol] | several | 3.6.3.41 | ccmA [SDY_0877] and ccmB [SDY_0878] and ccmC [SDY_0879] and ccmD [SDY_0880] and ccmE [SDY_0881] | -
Phosphatidylethanolamine transport via ABC system (n-C16:1, periplasm) | ATP [cytosol] + H2O [cytosol] + Phosphatidylethanolamine (dihexadec-9enoyl, n-C16:1) [cytosol] => ADP [cytosol] + H+ [cytosol] + Phosphatidylethanolamine (dihexadec-9enoyl, n-C16:1) [periplasm] + Phosphate [cytosol] | several | - | msbA [SDY_2344] | -
Phosphatidylethanolamine transport via ABC system (n-C18:0, periplasm) | ATP [cytosol] + H2O [cytosol] + Phosphatidylethanolamine (dioctadecanoyl, n-C18:0) [cytosol] => ADP [cytosol] + H+ [cytosol] + Phosphatidylethanolamine (dioctadecanoyl, n-C18:0) [periplasm] + Phosphate [cytosol] | several | - | msbA [SDY_2344] | -
Phosphatidylethanolamine transport via ABC system (n-C18:1, periplasm) | ATP [cytosol] + H2O [cytosol] + Phosphatidylethanolamine (dioctadec-11-enoyl, n-C18:1) [cytosol] => ADP [cytosol] + H+ [cytosol] + Phosphatidylethanolamine (dioctadec-11-enoyl, n-C18:1) [periplasm] + Phosphate [cytosol] | several | - | msbA [SDY_2344] | -
L-phenylalanine reversible transport via proton symport (periplasm) | H+ [periplasm] + L-Phenylalanine [periplasm] <=> H+ [cytosol] + L-Phenylalanine [cytosol] | several | - | yddG [SDY_1603] or aroP [SDY_0142] or pheP [SDY_0489] | -
Phosphatidylglycerol transport via ABC system (n-C12:0, periplasm) | ATP [cytosol] + H2O [cytosol] + Phosphatidylglycerol (didodecanoyl, n-C12:0) [cytosol] => ADP [cytosol] + H+ [cytosol] + Phosphatidylglycerol (didodecanoyl, n-C12:0) [periplasm] + Phosphate [cytosol] | several | - | msbA [SDY_2344] | -
Phosphatidylglycerol transport via ABC system (n-C14:0, periplasm) | ATP [cytosol] + H2O [cytosol] + Phosphatidylglycerol (ditetradecanoyl, n-C14:0) [cytosol] => ADP [cytosol] + H+ [cytosol] + Phosphatidylglycerol (ditetradecanoyl, n-C14:0) [periplasm] + Phosphate [cytosol] | several | - | msbA [SDY_2344] | -
Phosphatidylglycerol transport via ABC system (n-C14:1, periplasm) | ATP [cytosol] + H2O [cytosol] + Phosphatidylglycerol (ditetradec-7-enoyl, n-C14:1) [cytosol] => ADP [cytosol] + H+ [cytosol] + Phosphatidylglycerol (ditetradec-7-enoyl, n-C14:1) [periplasm] + Phosphate [cytosol] | several | - | msbA [SDY_2344] | -
Phosphatidylglycerol transport via ABC system (n-C16:0, periplasm) | ATP [cytosol] + H2O [cytosol] + Phosphatidylglycerol (dihexadecanoyl, n-C16:0) [cytosol] => ADP [cytosol] + H+ [cytosol] + Phosphatidylglycerol (dihexadecanoyl, n-C16:0) [periplasm] + Phosphate [cytosol] | several | - | msbA [SDY_2344] | -
Phosphatidylglycerol transport via ABC system (n-C16:1, periplasm) | ATP [cytosol] + H2O [cytosol] + Phosphatidylglycerol (dihexadec-9-enoyl, n-C16:1) [cytosol] => ADP [cytosol] + H+ [cytosol] + Phosphatidylglycerol (dihexadec-9-enoyl, n-C16:1) [periplasm] + Phosphate [cytosol] | several | - | msbA [SDY_2344] | -
Phosphatidylglycerol transport via ABC system (n-C18:0, periplasm) | ATP [cytosol] + H2O [cytosol] + Phosphatidylglycerol (dioctadecanoyl, n-C18:0) [cytosol] => ADP [cytosol] + H+ [cytosol] + Phosphatidylglycerol (dioctadecanoyl, n-C18:0) [periplasm] + Phosphate [cytosol] | several | - | msbA [SDY_2344] | -
Phosphatidylglycerol transport via ABC system (n-C18:1, periplasm) | ATP [cytosol] + H2O [cytosol] + Phosphatidylglycerol (dioctadec-11-enoyl, n-C18:1) [cytosol] => ADP [cytosol] + H+ [cytosol] + Phosphatidylglycerol (dioctadec-11-enoyl, n-C18:1) [periplasm] + Phosphate [cytosol] | several | - | msbA [SDY_2344] | -
Phosphatidylglycerophosphate transport via ABC system (n-C12:0, periplasm) | ATP [cytosol] + H2O [cytosol] + Phosphatidylglycerophosphate (didodecanoyl, n-C12:0) [cytosol] => ADP [cytosol] + H+ [cytosol] + Phosphatidylglycerophosphate (didodecanoyl, n-C12:0) [periplasm] + Phosphate [cytosol] | several | - | msbA [SDY_2344] | -
Phosphatidylglycerophosphate transport via ABC system (n-C14:0, periplasm) | ATP [cytosol] + H2O [cytosol] + Phosphatidylglycerophosphate (ditetradecanoyl, n-C14:0) [cytosol] => ADP [cytosol] + H+ [cytosol] + Phosphatidylglycerophosphate (ditetradecanoyl, n-C14:0) [periplasm] + Phosphate [cytosol] | several | - | msbA [SDY_2344] | -
Phosphatidylglycerophosphate transport via ABC system (n-C14:1, periplasm) | ATP [cytosol] + H2O [cytosol] + Phosphatidylglycerophosphate (ditetradec-7-enoyl, n-C14:1) [cytosol] => ADP [cytosol] + H+ [cytosol] + Phosphatidylglycerophosphate (ditetradec-7-enoyl, n-C14:1) [periplasm] + Phosphate [cytosol] | several | - | msbA [SDY_2344] | -
Phosphatidylglycerophosphate transport via ABC system (n-C16:0, periplasm) | ATP [cytosol] + H2O [cytosol] + Phosphatidylglycerophosphate (dihexadecanoyl, n-C16:0) [cytosol] => ADP [cytosol] + H+ [cytosol] + Phosphatidylglycerophosphate (dihexadecanoyl, n-C16:0) [periplasm] + Phosphate [cytosol] | several | - | msbA [SDY_2344] | -
Phosphatidylglycerophosphate transport via ABC system (n-C16:1, periplasm) | ATP [cytosol] + H2O [cytosol] + Phosphatidylglycerophosphate (dihexadec-9-enoyl, n-C16:1) [cytosol] => ADP [cytosol] + H+ [cytosol] + Phosphatidylglycerophosphate (dihexadec-9-enoyl, n-C16:1) [periplasm] + Phosphate [cytosol] | several | - | msbA [SDY_2344] | -
Phosphatidylglycerophosphate transport via ABC system (n-C18:0, periplasm) | ATP [cytosol] + H2O [cytosol] + Phosphatidylglycerophosphate (dioctadecanoyl, n-C18:0) [cytosol] => ADP [cytosol] + H+ [cytosol] + Phosphatidylglycerophosphate (dioctadecanoyl, n-C18:0) [periplasm] + Phosphate [cytosol] | several | - | msbA [SDY_2344] | -
Phosphatidylglycerophosphate transport via ABC system (n-C18:1, periplasm) | ATP [cytosol] + H2O [cytosol] + Phosphatidylglycerophosphate (dioctadec-11-enoyl, n-C18:1) [cytosol] => ADP [cytosol] + H+ [cytosol] + Phosphatidylglycerophosphate (dioctadec-11-enoyl, n-C18:1) [periplasm] + Phosphate [cytosol] | several | - | msbA [SDY_2344] | -
Pantothenate sodium symporter (periplasm) | Sodium [periplasm] + (R)-Pantothenate [periplasm] => Sodium [cytosol] + (R)-Pantothenate [cytosol] | several | - | panF [SDY_3435] | -
Propanal transport via channel (periplasm) | Propanal [cytosol] <=> Propanal [periplasm] | several | - | - | -
Na+/Propionate symporter (periplasm) | Sodium [periplasm] + Propionate (n-C3:0) [periplasm] => Sodium [cytosol] + Propionate (n-C3:0) [cytosol] | several | - | putP [SDY_0990] | -
L-isoleucine transport via ABC system (periplasm) | ATP [cytosol] + H2O [cytosol] + L-Isoleucine [periplasm] => ADP [cytosol] + H+ [cytosol] + L-Isoleucine [cytosol] + Phosphate [cytosol] | several | - | livF [SDY_3603] and livG [SDY_3604] and livH [SDY_3606] and livJ [SDY_3611] and livM [SDY_3605] | -
L-isoleucine reversible transport via proton symport (periplasm) | H+ [periplasm] + L-Isoleucine [periplasm] <=> H+ [cytosol] + L-Isoleucine [cytosol] | several | - | brnQ [SDY_0336] | -
Putrescine transport via ABC system (periplasm) | ATP [cytosol] + H2O [cytosol] + Putrescine [periplasm] => ADP [cytosol] + H+ [cytosol] + Phosphate [cytosol] + Putrescine [cytosol] | several | 3.6.3.31 | (potF [SDY_0741] and potG [SDY_0740] and potH [SDY_0739] and potI [SDY_0738]) or (potA [SDY_2026] and potB [SDY_2027] and potC [SDY_2028] and potD [SDY_2029]) or (SDY_1734 and SDY_1733 and ydcU and ydcV) | -
Putrescine transport in via proton symport | H+ [periplasm] + Putrescine [periplasm] => H+ [cytosol] + Putrescine [cytosol] | several | - | puuP | -
3-phenylpropionate transport via proton symport, reversible (periplasm) | H+ [periplasm] + Phenylpropanoate [periplasm] <=> H+ [cytosol] + Phenylpropanoate [cytosol] | several | - | hcaT [SDY_2732] | -
Pyridoxamine import | Pyridoxamine [periplasm] => Pyridoxamine [cytosol] | several | - | - | -
Pyridoxine import | Pyridoxine [periplasm] => Pyridoxine [cytosol] | several | - | - | -
Pyridoxal import | Pyridoxal [periplasm] => Pyridoxal [cytosol] | several | - | - | -
L-Prolinylglycine (Pro-Gly) transport via ABC system (periplasm) | ATP [cytosol] + H2O [cytosol] + L-Prolinylglycine [periplasm] => ADP [cytosol] + H+ [cytosol] + Phosphate [cytosol] + L-Prolinylglycine [cytosol] | several | - | dppA [SDY_4567] and dppB [SDY_4566] and dppC [SDY_4565] and dppD [SDY_4564] and dppF [SDY_4563] | -
L-proline reversible transport via proton symport (periplasm) | H+ [periplasm] + L-Proline [periplasm] <=> H+ [cytosol] + L-Proline [cytosol] | several | - | proP [SDY_4102] | -
Quinate transport (periplasm) | Quinate [periplasm] <=> Quinate [cytosol] | several | - | - | -
Na+/Proline-L symporter (periplasm) | Sodium [periplasm] + L-Proline [periplasm] => Sodium [cytosol] + L-Proline [cytosol] | several | - | putP [SDY_0990] | -
L-rhamnose transport via proton symport (periplasm) | H+ [periplasm] + L-Rhamnose [periplasm] => H+ [cytosol] + L-Rhamnose [cytosol] | several | - | rhaT [SDY_3839] | -
Shikimate transport in via proton symport (periplasm) | H+ [periplasm] + Shikimate [periplasm] => H+ [cytosol] + Shikimate [cytosol] | several | - | shiA [SDY_2254] | -
Thiol:disulfide reductase (DsbC) | Protein disulfide isomerase II (oxidized) [periplasm] + Fused thiol:disulfide interchange protein (reduced) [cytosol] => Protein disulfide isomerase II (reduced) [periplasm] + Fused thiol:disulfide interchange protein (oxidized) [cytosol] | several | - | dsbC [SDY_3189] and dsbD [SDY_4441] | -
Thymidine transport in via proton symport (periplasm) | H+ [periplasm] + Thymidine [periplasm] => H+ [cytosol] + Thymidine [cytosol] | several | - | nupC [SDY_2593] or nupG [SDY_3108] | -
Thiamine transport via ABC system (periplasm) | ATP [cytosol] + H2O [cytosol] + Thiamin [periplasm] => ADP [cytosol] + H+ [cytosol] + Phosphate [cytosol] + Thiamin [cytosol] | several | - | tbpA [SDY_0095] and yabK [SDY_0094] and yabJ [SDY_0093] | -
Thymine transport out via proton antiport (periplasm) | H+ [periplasm] + Thymine [cytosol] => H+ [cytosol] + Thymine [periplasm] | several | - | - | -
Sucrose transport via PEP:Pyr  (periplasm) | Phosphoenolpyruvate [cytosol] + Sucrose [periplasm] => Pyruvate [cytosol] + Sucrose 6-phosphate [cytosol] | several | - | crr [SDY_2614] and SDY_2625 and ptsH [SDY_2612] and ptsI [SDY_2613] | -
Sulfoacetate transport via ABC system (periplasm) | ATP [cytosol] + H2O [cytosol] + Sulfoacetate [periplasm] => ADP [cytosol] + H+ [cytosol] + Phosphate [cytosol] + Sulfoacetate [cytosol] | several | - | ycbO [SDY_2320] and ycbE [SDY_2324] and ycbM [SDY_2323] | -
D-tartrate transport via proton symport (3 H) (periplasm) | 3 H+ [periplasm] + D-tartrate [periplasm] => 3 H+ [cytosol] + D-tartrate [cytosol] | several | - | dcuB [SDY_4232] | -
Taurine transport via ABC system (periplasm) | ATP [cytosol] + H2O [cytosol] + Taurine [periplasm] => ADP [cytosol] + H+ [cytosol] + Phosphate [cytosol] + Taurine [cytosol] | several | 3.6.3.36 | tauA [SDY_0505] and tauB [SDY_0504] and tauC [SDY_0503] | -
Trehalose transport via PEP:Pyr PTS (periplasm) | Phosphoenolpyruvate [cytosol] + Trehalose [periplasm] => Pyruvate [cytosol] + Alpha,alpha'-Trehalose 6-phosphate [cytosol] | several | 2.7.1.69 | crr [SDY_2614] and ptsH [SDY_2612] and ptsI [SDY_2613] and treB [SDY_4259] | -
L-tryptophan reversible transport via proton symport (periplasm) | H+ [periplasm] + L-Tryptophan [periplasm] <=> H+ [cytosol] + L-Tryptophan [cytosol] | several | - | mtr [SDY_3340] or tnaB [SDY_4204] or yddG [SDY_1603] or aroP [SDY_0142] | -
Uracil transport in via proton symport (periplasm) | H+ [periplasm] + Uracil [periplasm] => H+ [cytosol] + Uracil [cytosol] | several | - | uraA [SDY_2686] | -
Uracil transport in via proton symport (periplasm) | H+ [periplasm] + Uracil [periplasm] <=> H+ [cytosol] + Uracil [cytosol] | several | - | ycdG [SDY_0981] | -
L-tyrosine reversible transport via proton symport (periplasm) | H+ [periplasm] + L-Tyrosine [periplasm] <=> H+ [cytosol] + L-Tyrosine [cytosol] | several | - | yddG [SDY_1603] or tyrP [SDY_1111] or aroP [SDY_0142] or pheP [SDY_0489] | -
Urea transport via facilitate diffusion (periplasm) | Urea [periplasm] <=> Urea [cytosol] | several | - | glpF [SDY_3817] | -
Uridine transport in via proton symport (periplasm) | H+ [periplasm] + Uridine [periplasm] => H+ [cytosol] + Uridine [cytosol] | several | - | nupC [SDY_2593] or nupG [SDY_3108] | -
L-valine transport via ABC system (periplasm) | ATP [cytosol] + H2O [cytosol] + L-Valine [periplasm] => ADP [cytosol] + H+ [cytosol] + Phosphate [cytosol] + L-Valine [cytosol] | several | - | livF [SDY_3603] and livG [SDY_3604] and livH [SDY_3606] and livJ [SDY_3611] and livM [SDY_3605] | -
L-valine reversible transport via proton symport (periplasm) | H+ [periplasm] + L-Valine [periplasm] <=> H+ [cytosol] + L-Valine [cytosol] | several | - | brnQ [SDY_0336] or (ygaH [SDY_2878] and SDY_2877) | -
Xanthine transport in via proton symport (periplasm) | H+ [periplasm] + Xanthine [periplasm] => H+ [cytosol] + Xanthine [cytosol] | several | - | yicE [SDY_4086] | -
Xanthine reversible transport (periplasm) | Xanthine [periplasm] <=> Xanthine [cytosol] | several | - | - | -
Hexanoate transport via proton symport, reversible (periplasm) | H+ [periplasm] + Hexanoate (n-C6:0) [periplasm] <=> H+ [cytosol] + Hexanoate (n-C6:0) [cytosol] | several | - | - | -
4-hydroxy-L-threonine transport | 4-Hydroxy-L-threonine [periplasm] + H+ [periplasm] <=> 4-Hydroxy-L-threonine [cytosol] + H+ [cytosol] | several | - | tdcC [SDY_3308] | -
L-serine reversible transport via proton symport (periplasm) | H+ [periplasm] + L-Serine [periplasm] <=> H+ [cytosol] + L-Serine [cytosol] | several | - | sdaC [SDY_3013] or tdcC [SDY_3308] | -
L-serine via sodium symport (periplasm) | Sodium [periplasm] + L-Serine [periplasm] => Sodium [cytosol] + L-Serine [cytosol] | several | - | ygjU [SDY_3274] | -
1-deoxy-d-xyluose transport | 1-deoxy-D-xylulose [periplasm] + H+ [periplasm] => 1-deoxy-D-xylulose [cytosol] + H+ [cytosol] | several | - | - | -
L-arabinose transport via ABC system (periplasm) | L-Arabinose [periplasm] + ATP [cytosol] + H2O [cytosol] => ADP [cytosol] + L-Arabinose [cytosol] + H+ [cytosol] + Phosphate [cytosol] | several | 3.6.3.17 | araF [SDY_1120] and araG [SDY_1121] and araH [SDY_1122] | -
L-arabinose transport via proton symport (periplasm) | L-Arabinose [periplasm] + H+ [periplasm] <=> L-Arabinose [cytosol] + H+ [cytosol] | several | - | araE [SDY_3058] | -
L-arabinose transport via proton antiport (periplasm) | L-Arabinose [cytosol] + H+ [periplasm] => L-Arabinose [periplasm] + H+ [cytosol] | several | - | ydeA [SDY_1599] | -
Arginine/agmatine antiport (periplasm) | Agmatine [cytosol] + L-Arginine [periplasm] <=> Agmatine [periplasm] + L-Arginine [cytosol] | several | - | yjdE [SDY_4098] | -
Arginine/ornithine antiporter (periplasm) | L-Arginine [periplasm] + Ornithine [cytosol] <=> L-Arginine [cytosol] + Ornithine [periplasm] | several | - | SDY_1548 | -
L-arginine transport out via proton antiport (cytoplasm to periplasm) | L-Arginine [cytosol] + H+ [periplasm] => L-Arginine [periplasm] + H+ [cytosol] | several | - | yggA [SDY_3159] | -
L-arginine transport via ABC system (periplasm) | L-Arginine [periplasm] + ATP [cytosol] + H2O [cytosol] => ADP [cytosol] + L-Arginine [cytosol] + H+ [cytosol] + Phosphate [cytosol] | several | 3.6.3.21 | argT [SDY_2509] and hisM [SDY_2506] and hisP [SDY_2505] and hisQ [SDY_2507] | -
Ornithine transport via ABC system (periplasm) | ATP [cytosol] + H2O [cytosol] + Ornithine [periplasm] => ADP [cytosol] + H+ [cytosol] + Ornithine [cytosol] + Phosphate [cytosol] | several | 3.6.3.21 | argT [SDY_2509] and hisM [SDY_2506] and hisP [SDY_2505] and hisQ [SDY_2507] | -
D-carnitine outward transport (H+ antiport) | D-Carnitine [periplasm] + H+ [periplasm] <=> D-Carnitine [cytosol] + H+ [cytosol] | several | - | proP [SDY_4102] | -
L-carnitine/D-carnitine antiporter (periplasm) | D-Carnitine [cytosol] + L-Carnitine [periplasm] => D-Carnitine [periplasm] + L-Carnitine [cytosol] | several | - | caiT [SDY_0062] | -
L-cysteine export via ABC system (cytoplasm to periplasm) | ATP [cytosol] + L-Cysteine [cytosol] + H2O [cytosol] => ADP [cytosol] + L-Cysteine [periplasm] + H+ [cytosol] + Phosphate [cytosol] | several | 3.6.3.21 | cydC [SDY_2375] and cydD [SDY_2374] | -
L-cysteine uptake via ABC system (periplasm) | ATP [cytosol] + L-Cysteine [periplasm] + H2O [cytosol] => ADP [cytosol] + L-Cysteine [cytosol] + H+ [cytosol] + Phosphate [cytosol] | several | 3.6.3.21 | - | -
L-cysteine export via facilitated transport | L-Cysteine [cytosol] => L-Cysteine [periplasm] | several | - | eamB or ydeD [SDY_1594] | -
Formate transport via proton symport (uptake only, periplasm) | Formate [periplasm] + H+ [periplasm] => Formate [cytosol] + H+ [cytosol] | several | - | focA [SDY_2357] or focB [SDY_2681] | -
Formate transport via diffusion (cytoplasm to periplasm) | Formate [cytosol] => Formate [periplasm] | several | - | focA [SDY_2357] or focB [SDY_2681] | -
Glutathione export via ABC system (cytoplasm to periplasm) | ATP [cytosol] + Reduced glutathione [cytosol] + H2O [cytosol] => ADP [cytosol] + Reduced glutathione [periplasm] + H+ [cytosol] + Phosphate [cytosol] | several | - | cydC [SDY_2375] and cydD [SDY_2374] | -
Reduced glutathione via ABC system (periplasm) | ATP [cytosol] + Reduced glutathione [periplasm] + H2O [cytosol] => ADP [cytosol] + Reduced glutathione [cytosol] + H+ [cytosol] + Phosphate [cytosol] | several | - | SDY_0758 and SDY_0757 and SDY_0756 and SDY_0755 | -
L-lysine transport via ABC system (periplasm) | ATP [cytosol] + H2O [cytosol] + L-Lysine [periplasm] => ADP [cytosol] + H+ [cytosol] + L-Lysine [cytosol] + Phosphate [cytosol] | several | 3.6.3.21 | argT [SDY_2509] and hisM [SDY_2506] and hisP [SDY_2505] and hisQ [SDY_2507] | -
L-lysine transport out via proton antiport (cytoplasm to periplasm) | H+ [periplasm] + L-Lysine [cytosol] => H+ [cytosol] + L-Lysine [periplasm] | several | - | yggA [SDY_3159] | -
L-lysine transport in via proton symport (periplasm) | H+ [periplasm] + L-Lysine [periplasm] => H+ [cytosol] + L-Lysine [cytosol] | several | - | lysP [SDY_2110] | -
Malate transport via proton symport (2 H) (periplasm) | 2 H+ [periplasm] + L-Malate [periplasm] => 2 H+ [cytosol] + L-Malate [cytosol] | several | - | dctA [SDY_4548] | -
L-malate transport out via proton antiport (periplasm) | H+ [periplasm] + L-Malate [cytosol] => H+ [cytosol] + L-Malate [periplasm] | several | - | - | -
Malate transport via proton symport (3 H) (periplasm) | 3 H+ [periplasm] + L-Malate [periplasm] => 3 H+ [cytosol] + L-Malate [cytosol] | several | - | dcuB [SDY_4232] or dcuA [SDY_4443] | -
Succinate:malate antiporter (periplasm) | L-Malate [periplasm] + Succinate [cytosol] => L-Malate [cytosol] + Succinate [periplasm] | several | - | dcuA [SDY_4443] or dcuB [SDY_4232] | - Closed in the default model.
Succinate transport via proton symport (2 H) (periplasm) | 2 H+ [periplasm] + Succinate [periplasm] => 2 H+ [cytosol] + Succinate [cytosol] | several | - | dctA [SDY_4548] | -
Succinate:aspartate antiporter (periplasm) | L-Aspartate [periplasm] + Succinate [cytosol] => L-Aspartate [cytosol] + Succinate [periplasm] | several | - | dcuA [SDY_4443] or dcuB [SDY_4232] | - Closed in the default model.
Succintate transport via proton symport (3 H) (periplasm) | 3 H+ [periplasm] + Succinate [periplasm] => 3 H+ [cytosol] + Succinate [cytosol] | several | - | dcuB [SDY_4232] or dcuA [SDY_4443] | -
Succinate transport out via proton antiport (periplasm) | H+ [periplasm] + Succinate [cytosol] => H+ [cytosol] + Succinate [periplasm] | several | - | - | -
Tartrate/succinate antiporter (periplasm) | Succinate [cytosol] + L-tartrate [periplasm] <=> Succinate [periplasm] + L-tartrate [cytosol] | several | - | ygjE [SDY_3247] | -
Succinate:fumarate antiporter (periplasm) | Fumarate [periplasm] + Succinate [cytosol] => Fumarate [cytosol] + Succinate [periplasm] | several | - | dcuB [SDY_4232] or dcuA [SDY_4443] | - Closed in the default model.
Succinate:D-tartrate antiporter (periplasm) | Succinate [cytosol] + D-tartrate [periplasm] => Succinate [periplasm] + D-tartrate [cytosol] | several | - | dcuB [SDY_4232] | - Closed in the default model.
Spermidine transport via ABC system (periplasm) | ATP [cytosol] + H2O [cytosol] + Spermidine [periplasm] => ADP [cytosol] + H+ [cytosol] + Phosphate [cytosol] + Spermidine [cytosol] | several | 3.6.3.31 | (potA [SDY_2026] and potB [SDY_2027] and potC [SDY_2028] and potD [SDY_2029]) or (SDY_1734 and SDY_1733 and ydcU and ydcV) | -
Spermidine transport out via proton antiport (periplasm) | H+ [periplasm] + Spermidine [cytosol] => H+ [cytosol] + Spermidine [periplasm] | several | - | SDY_1554 and SDY_1553 | -
L-threonine transport via ABC system (periplasm) | ATP [cytosol] + H2O [cytosol] + L-Threonine [periplasm] => ADP [cytosol] + H+ [cytosol] + Phosphate [cytosol] + L-Threonine [cytosol] | several | - | livF [SDY_3603] and livG [SDY_3604] and livH [SDY_3606] and livJ [SDY_3611] and livM [SDY_3605] | -
L-threonine efflux transport via proton antiport (periplasm) | H+ [periplasm] + L-Threonine [cytosol] => H+ [cytosol] + L-Threonine [periplasm] | several | - | rhtA or yigJ [SDY_3920] | -
L-threonine reversible transport via proton symport (periplasm) | H+ [periplasm] + L-Threonine [periplasm] <=> H+ [cytosol] + L-Threonine [cytosol] | several | - | tdcC [SDY_3308] | -
L-threonine  via sodium symport (periplasm) | Sodium [periplasm] + L-Threonine [periplasm] => Sodium [cytosol] + L-Threonine [cytosol] | several | - | ygjU [SDY_3274] | -
D-arabinose transport via proton antiport (periplasm) | D Arabinose [cytosol] + H+ [periplasm] => D Arabinose [periplasm] + H+ [cytosol] | several | - | ydeA [SDY_1599] | -
D-arabinose transport via proton symport (periplasm) | D Arabinose [periplasm] + H+ [periplasm] <=> D Arabinose [cytosol] + H+ [cytosol] | several | - | araE [SDY_3058] | -
D-arabinose transport via ABC system (periplasm) | D Arabinose [periplasm] + ATP [cytosol] + H2O [cytosol] => ADP [cytosol] + D Arabinose [cytosol] + H+ [cytosol] + Phosphate [cytosol] | several | - | araF [SDY_1120] and araG [SDY_1121] and araH [SDY_1122] | -